Relations of Homo sapiens KRT8P32 in Comparative Toxicogenomics Database, through Pathway Commons

KRT8P32 is affected by perfluorooctane-1-sulfonic acid [PMID 27153767].